ModelSEED biochemistry: compounds

CPD-1115 (cpd22882): formula C10H17O12PR, charge -1; SMILES *C(=O)OCC(O)COP(=O)([O-])O[C@@H]1[C@H](O)[C@H](O)[C@@H](O)[C@H](O)[C@H]1O; MetaCyc CPD-1115; reaction: H2O + L-1-phosphatidyl-inositols <=> CPD-1115 + Carboxylates (rxn20582)
2-amino-2,4-penta-dienoate (cpd22884): formula C5H7NO2, charge 0, mass 113.0; SMILES C=C/C=C(/[NH3+])C(=O)[O-]; InChIKey WLGYAHUXLJQXLC-ONEGZZNKSA-N; MetaCyc CPD-11172
GMP-MOR (cpd22886): formula C14H20N6O8P, charge -1, mass 432.0; SMILES Nc1nc2c(ncn2[C@@H]2O[C@H](COP(=O)([O-])N3CCOCC3)[C@@H](O)[C@H]2O)c(=O)[nH]1; InChIKey XOYIJFWXUQCONN-QYVSTXNMSA-M; synonyms guanosine 5'-monophosphomorpholidate; guanosine 5-monophosphomorpholidate; MetaCyc CPD-11209
D-thyroxine (cpd22888): formula C15H11I4NO4, charge 0, mass 777.0; SMILES [NH3+][C@H](Cc1cc(I)c(Oc2cc(I)c(O)c(I)c2)c(I)c1)C(=O)[O-]; InChIKey XUIIKFGFIJCVMT-GFCCVEGCSA-N; synonyms O-(4-hydroxy-3,5-diiodophenyl)-3,5-diiodo-D-tyrosine; dextrothyroxine; MetaCyc CPD-11211
4-bromobenzoate (cpd22889): formula C7H4BrO2, charge -1, mass 201.0; SMILES O=C([O-])c1ccc(Br)cc1; InChIKey TUXYZHVUPGXXQG-UHFFFAOYSA-M; MetaCyc CPD-11213
4-iodobenzoate (cpd22890): formula C7H4IO2, charge -1, mass 248.0; SMILES O=C([O-])c1ccc(I)cc1; InChIKey GHICCUXQJBDNRN-UHFFFAOYSA-M; MetaCyc CPD-11214
4-bromobenzoyl-CoA (cpd22891): formula C28H35BrN7O17P3S, charge -4, mass 950.0; SMILES CC(C)(COP(=O)([O-])OP(=O)([O-])OC[C@H]1O[C@@H](n2cnc3c(N)ncnc32)[C@H](O)[C@@H]1OP(=O)([O-])[O-])[C@@H](O)C(=O)NCCC(=O)NCCSC(=O)c1ccc(Br)cc1; InChIKey ZOGDCJZPJVBGQV-TYHXJLICSA-J; MetaCyc CPD-11218
4-iodobenzoyl-CoA (cpd22892): formula C28H35IN7O17P3S, charge -4, mass 997.0; SMILES CC(C)(COP(=O)([O-])OP(=O)([O-])OC[C@H]1O[C@@H](n2cnc3c(N)ncnc32)[C@H](O)[C@@H]1OP(=O)([O-])[O-])[C@@H](O)C(=O)NCCC(=O)NCCSC(=O)c1ccc(I)cc1; InChIKey AVVQLFMXWCHRDZ-TYHXJLICSA-J; MetaCyc CPD-11219
3,4-dichlorobenzoate (cpd22897): formula C7H3Cl2O2, charge -1, mass 190.0; SMILES O=C([O-])c1ccc(Cl)c(Cl)c1; InChIKey VPHHJAOJUJHJKD-UHFFFAOYSA-M; MetaCyc CPD-11224; reaction: O2 + 3,4-dichlorobenzoate + Donor-H2 <=> Acceptor + 3,4-dichlorobenzoate-cis-4,5-diol (rxn20901)
IAA-Gly (cpd22899): formula C12H11N2O3, charge -1, mass 232.0; SMILES O=C([O-])CNC(=O)Cc1c[nH]c2ccccc12; InChIKey YDXXLJMIHMIOIF-UHFFFAOYSA-M; synonyms (indol-3-yl)acetyl-glycine; indole-3-acetyl-Gly; indole-3-acetyl-glycine; MetaCyc CPD-11226; reaction: ATP + Glycine + Indoleacetate <=> PPi + AMP + H+ + IAA-Gly (rxn20903)
IAA-Ile (cpd22900): formula C16H19N2O3, charge -1, mass 288.0; SMILES CC[C@H](C)[C@H](NC(=O)Cc1c[nH]c2ccccc12)C(=O)[O-]; InChIKey WPTUQMUCTTVOFW-BONVTDFDSA-M; synonyms (indol-3-yl)acetyl-L-isoleucine; indole-3-acetyl-Ile; indole-3-acetyl-isoleucine; MetaCyc CPD-11227; reaction: ATP + L-Isoleucine + Indoleacetate <=> PPi + AMP + H+ + IAA-Ile (rxn20904)
IAA-Met (cpd22901): formula C15H17N2O3S, charge -1, mass 306.0; SMILES CSCC[C@H](NC(=O)Cc1c[nH]c2ccccc12)C(=O)[O-]; InChIKey YPMYDSHISNOZST-ZDUSSCGKSA-M; synonyms (indol-3-yl)acetyl-L-methionine; indole-3-acetyl-Met; indole-3-acetyl-methionine; MetaCyc CPD-11228; reaction: ATP + L-Methionine + Indoleacetate <=> PPi + AMP + H+ + IAA-Met (rxn20905)
IAA-Tyr (cpd22902): formula C19H17N2O4, charge -1, mass 338.0; SMILES O=C(Cc1c[nH]c2ccccc12)N[C@@H](Cc1ccc(O)cc1)C(=O)[O-]; InChIKey HLBLLQMXYYYBLN-KRWDZBQOSA-M; synonyms (indol-3-yl)acetyl-L-tyrosine; indole-3-acetyl-Tyr; indole-3-acetyl-tyrosine; MetaCyc CPD-11229; reaction: ATP + L-Tyrosine + Indoleacetate => PPi + AMP + H+ + IAA-Tyr (rxn20906)
IAA-Trp (cpd22903): formula C21H18N3O3, charge -1, mass 361.0; SMILES O=C(Cc1c[nH]c2ccccc12)N[C@@H](Cc1c[nH]c2ccccc12)C(=O)[O-]; InChIKey FOSPCYZZRVNHJS-IBGZPJMESA-M; synonyms (indol-3-yl)acetyl-L-tryptophan; indole-3-acetyl-Trp; indole-3-acetyl-tryptophan; MetaCyc CPD-11230; reaction: ATP + L-Tryptophan + Indoleacetate <=> PPi + AMP + H+ + IAA-Trp (rxn20907)
IAA-Pro (cpd22904): formula C15H15N2O3, charge -1, mass 272.0; SMILES O=C([O-])[C@@H]1CCCN1C(=O)Cc1c[nH]c2ccccc12; InChIKey STGVBTJKCSSKNP-ZDUSSCGKSA-M; synonyms (indol-3-yl)acetyl-L-proline; indole-3-acetyl-Pro; indole-3-acetyl-proline; MetaCyc CPD-11231; reaction: ATP + L-Proline + Indoleacetate <=> PPi + AMP + H+ + IAA-Pro (rxn20908)
(-) jasmonic acid L-valine (cpd22905): formula C17H26NO4, charge -1, mass 309.0; SMILES CC/C=C\C[C@H]1C(=O)CC[C@@H]1CC(=O)N[C@H](C(=O)[O-])C(C)C; InChIKey LZPFFKBGBPBJAW-JSIGFUFCSA-M; synonyms (-) jasmonic acid L-valine conjugate; (-)-JA-L-Val; (-)-JA-Val; (-)-jasmonate-L-valine; (-)-jasmonoyl-L-valine; (-)-jasmonyl-L-valine; MetaCyc CPD-11233; reaction: ATP + L-Valine + Jasmonate <=> PPi + AMP + H+ + (-) jasmonic acid L-valine (rxn20911)
(-) jasmonic acid L-leucine (cpd22906): formula C18H28NO4, charge -1, mass 323.0; SMILES CC/C=C\C[C@H]1C(=O)CC[C@@H]1CC(=O)NC(CC(C)C)C(=O)[O-]; InChIKey BDUIIOHQSYPXRT-PILYFBEJSA-M; synonyms (-) jasmonic acid L-leucine conjugate; (-)-JA-L-Leu; (-)-jasmonate-L-leucine; (-)-jasmonoyl-L-leucine; (-)-jasmonyl-L-leucine; (i)-jasmonoyl-L-leucine; MetaCyc CPD-11234; reaction: ATP + L-Leucine + Jasmonate <=> PPi + AMP + H+ + (-) jasmonic acid L-leucine (rxn20912)
(-) jasmonic acid L-phenylalanine (cpd22907): formula C21H26NO4, charge -1, mass 357.0; SMILES CC/C=C\C[C@H]1C(=O)CC[C@@H]1CC(=O)N[C@@H](Cc1ccccc1)C(=O)[O-]; InChIKey BYYWRCJZFSTRMQ-WSKZCNLGSA-M; synonyms (-) jasmonic acid L-phenylalanine conjugate; (-)-JA-L-Phe; (-)-jasmonate-L-phenylalanine; (-)-jasmonoyl-L-phenylalanine; (-)-jasmonyl-L-phenylalanine; (-)-phenylalanine L-jasmonate conjugate; N-[(3R,7R)-(-)-jasmonoyl]-(S)-phenylalanine; MetaCyc CPD-11235; reaction: ATP + L-Phenylalanine + Jasmonate <=> PPi + AMP + H+ + (-) jasmonic acid L-phenylalanine (rxn20913)
1,2-Benzenediamine,4,5-dimethyl- (cpd22908): formula C8H12N2, charge 0, mass 136.0; SMILES Cc1cc(N)c(N)cc1C; InChIKey XSZYBMMYQCYIPC-UHFFFAOYSA-N; synonyms 4,5-Diamino-o-xylene; 4,5-Dimethyl-o-phenylenediamine; 4,5-Dimethyl-ortho-phenylenediamine; 4,5-dimethyl-1,2-phenylenediamine; MetaCyc CPD-11237
2-bromobenzoate (cpd22909): formula C7H4BrO2, charge -1, mass 201.0; SMILES O=C([O-])c1ccccc1Br; InChIKey XRXMNWGCKISMOH-UHFFFAOYSA-M; MetaCyc CPD-11238; reaction: NADH + O2 + H+ + 2-bromobenzoate => NAD + CO2 + Catechol + HBr (rxn20917)
2-iodobenzoate (cpd22910): formula C7H4IO2, charge -1, mass 248.0; SMILES O=C([O-])c1ccccc1I; InChIKey CJNZAXGUTKBIHP-UHFFFAOYSA-M; MetaCyc CPD-11239; reaction: NADH + O2 + H+ + 2-iodobenzoate => NAD + CO2 + Catechol + I- (rxn20918)
CPD-11244 (cpd22911): formula C18H20O18R, charge -3; SMILES *O[C@H]1O[C@H](C(=O)[O-])[C@H](O[C@H]2O[C@H](C(=O)[O-])[C@H](O[C@H]3OC(C(=O)[O-])=C[C@H](O)[C@H]3O)[C@H](O)[C@H]2O)[C@H](O)[C@H]1O; synonyms a pectate oligosaccharide with 4-(4-deoxy-alpha-D-galact-4-enuronosyl)-D-galacturonate end; an unsaturated pectate oligosaccharide; delta4,5-unsaturated polygalacturonate; MetaCyc CPD-11244; reaction: (nothing) <=> CPD-11244 (rxn18949)
3-bromogentisate (cpd22913): formula C7H4BrO4, charge -1, mass 233.0; SMILES O=C([O-])c1cc(O)cc(Br)c1O; InChIKey WTYVTVJKIOALFD-UHFFFAOYSA-M; MetaCyc CPD-11246
3-isopropylgentisate (cpd22914): formula C10H11O4, charge -1, mass 196.0; SMILES CC(C)c1cc(O)cc(C(=O)[O-])c1O; InChIKey FHPCGYNCGHQRJE-UHFFFAOYSA-M; MetaCyc CPD-11247
6-methylmaleylpyruvate (cpd22915): formula C8H6O6, charge -2, mass 200.0; SMILES C/C(=C/C(=O)CC(=O)C(=O)[O-])C(=O)[O-]; InChIKey FLEYITPUELIUDL-RQOWECAXSA-L; synonyms (2Z)-2-methyl-4,6-dioxohept-2-enedioate; MetaCyc CPD-11249
6-ethylmaleylpyruvate (cpd22916): formula C9H8O6, charge -2, mass 214.0; SMILES CC/C(=C/C(=O)CC(=O)C(=O)[O-])C(=O)[O-]; InChIKey VRLHGZHTLMTMPK-HYXAFXHYSA-L; MetaCyc CPD-11250
6-bromomaleylpyruvate (cpd22917): formula C7H3BrO6, charge -2, mass 265.0; SMILES O=C(/C=C(/Br)C(=O)[O-])CC(=O)C(=O)[O-]; InChIKey GOKHGEBINCHEQO-DAFODLJHSA-L; MetaCyc CPD-11251
CPD-11256 (cpd22919): formula C12H16O7S, charge -2, mass 306.0; SMILES CC(/C=C\CC1C(=O)CCC1CC(=O)[O-])OS(=O)(=O)[O-]; InChIKey XOANNBHPTKIFSM-IHWYPQMZSA-L; synonyms an 11-OHJA sulfate; an 11-SO4-hydroxy-JA; an 11-hydroxy-JA-sulfate; an 11-hydroxyjasmonate sulfate; an 11-hydroxyjasmonic acid sulfate; an 11-sulfojasmonate; MetaCyc CPD-11256; ChEBI 136813; reaction: 3-phosphoadenylylsulfate + 11-Hydroxyjasmonates <=> Adenosine 3-5-bisphosphate + H+ + CPD-11256 (rxn20926)
10-oxo-5,9-diazaundecanal (cpd22922): formula C9H19N2O2, charge 1, mass 186.0; SMILES CC(=O)NCCC[NH2+]CCCC=O; InChIKey VYYITLJUFOHZTF-UHFFFAOYSA-O; synonyms (3-acetamidopropyl)(4-oxobutyl)azanium; N-(3-acetamidopropyl)-4-aminobutanal; N-(3-acetamidopropyl)-4-oxobutan-1-aminium; MetaCyc CPD-11271; ChEBI 58858; reaction: H2O + O2 + N1-Acetylspermine => H2O2 + 1,3-Propanediamine + 10-oxo-5,9-diazaundecanal (rxn20938)
CPD-11391 (cpd22924): formula C15H22, charge 0, mass 202.0; SMILES CC(C)=CCCC(C)c1ccc(C)cc1; InChIKey VMYXUZSZMNBRCN-UHFFFAOYSA-N; synonyms 1-(1,5-dimethyl-4-hexenyl)-4-methylbenzene; 2-methyl-6-p-tolyl-2-heptene; alpha-curcumene; MetaCyc CPD-11391; reaction: Farnesyldiphosphate => PPi + 2 H+ + CPD-11391 (rxn20953)
diphosphoglycolyl proline (cpd22926): formula C7H10NO10P2, charge -3, mass 333.0; SMILES O=C([O-])C1CCCN1C(=O)COP(=O)([O-])OP(=O)([O-])O; InChIKey JFTJDUMMWOSHFL-UHFFFAOYSA-K; MetaCyc CPD-11394
L-thyroxine phenolic beta-D-glucuronide (cpd22929): formula C21H18I4NO10, charge -1, mass 953.0; SMILES [NH3+][C@@H](Cc1cc(I)c(Oc2cc(I)c(OC3O[C@H](C(=O)[O-])[C@@H](O)[C@H](O)[C@H]3O)c(I)c2)c(I)c1)C(=O)[O-]; InChIKey RGHRJBIKIYUHEV-SGPDEFQSSA-M; synonyms L-thyroxine phenolic glucuronide; T4G; beta-D-glucopyranosiduronic acid, 4-(4-(2-amino-2-carboxyethyl)-2,6-diiodophenoxy)-2,6-diiodophenyl, (S)-; thyroxine glucuronide; MetaCyc CPD-11398; reaction: UDPglucuronate + 3,3',5,5'-tetraiodo-L-thyronine => UDP + H+ + L-thyroxine phenolic beta-D-glucuronide (rxn20964)
3,5,3'-triiodo-L-thyronine phenolic beta-D-glucuronide (cpd22930): formula C21H19I3NO10, charge -1, mass 827.0; SMILES [NH3+][C@@H](Cc1cc(I)c(Oc2ccc(O[C@@H]3O[C@H](C(=O)[O-])[C@@H](O)[C@H](O)[C@H]3O)c(I)c2)c(I)c1)C(=O)[O-]; InChIKey YYFGGGCINNGOLE-ZDXOGFQLSA-M; synonyms T3G; beta-D-glucopyranosiduronic acid, 4-(4-(2-amino-2-carboxyethyl)-2,6-diiodophenoxy)-2-iodophenyl, (S)-; triiodothyronine glucuronide; MetaCyc CPD-11400; reaction: UDPglucuronate + T3 => UDP + H+ + 3,5,3'-triiodo-L-thyronine phenolic beta-D-glucuronide (rxn20965)
L-thyroxine acyl beta-D-glucuronide (cpd22931): formula C21H18I4NO10, charge -1, mass 953.0; SMILES N[C@@H](Cc1cc(I)c(Oc2cc(I)c(O)c(I)c2)c(I)c1)C(=O)O[C@@H]1O[C@H](C(=O)[O-])[C@@H](O)[C@H](O)[C@H]1O; InChIKey HMTFXPJOBPIOIN-DKBYMCRTSA-M; MetaCyc CPD-11401; reaction: UDPglucuronate + 3,3',5,5'-tetraiodo-L-thyronine <=> UDP + H+ + L-thyroxine acyl beta-D-glucuronide (rxn20966)
3,5,3'-triiodo-L-thyronine acyl beta-D-glucuronide (cpd22932): formula C21H19I3NO10, charge -1, mass 827.0; SMILES N[C@@H](Cc1cc(I)c(Oc2ccc(O)c(I)c2)c(I)c1)C(=O)O[C@@H]1O[C@H](C(=O)[O-])[C@@H](O)[C@H](O)[C@H]1O; InChIKey LQMBVWCQWFEPFK-DKBYMCRTSA-M; synonyms 3,5,3'-triiodothyronine acyl beta-D-glucuronide; MetaCyc CPD-11402; reaction: UDPglucuronate + T3 <=> UDP + H+ + 3,5,3'-triiodo-L-thyronine acyl beta-D-glucuronide (rxn20967)
L-tyrosine, O-(3,5-diiodo-4-(sulfooxy)phenyl)-3,5-diiodo- (cpd22937): formula C15H10I4NO7S, charge -1, mass 857.0; SMILES [NH3+][C@@H](Cc1cc(I)c(Oc2cc(I)c(OS(=O)(=O)[O-])c(I)c2)c(I)c1)C(=O)[O-]; InChIKey QYXIJUZWSSQICT-LBPRGKRZSA-M; synonyms T4 sulfate; thyroxine sulfate; thyroxine-4-sulfate; MetaCyc CPD-11407; reaction: Adenosine 3-5-bisphosphate + H+ + L-tyrosine, O-(3,5-diiodo-4-(sulfooxy)phenyl)-3,5-diiodo- => 3-phosphoadenylylsulfate + 3,3',5,5'-tetraiodo-L-thyronine (rxn20973)